Organism: Homo sapiens
Category: Metabolite Pathway / Drug Action

## Proteins
Solute carrier organic anion transporter family member 1B1 (SLCO1B1, Q9Y6L6)

## Compounds and other labels in the diagram
Liver; Magnesium; Protein; Ribosome; Zinc (II) ion

## Summary
Elbasvir is a direct-acting antiviral medication used as part of combination therapy to treat chronic hepatitis C Elbasvir, when used in combination with grazoprevir as the combination product Zepatier, is indicated for use with or without ribavirin for the treatment of chronic HCV genotypes 1 or 4 infection in adults.7 Hepatitis C virus lipoviroparticles enter target hepatocytes via receptor-mediated endocytosis. The lipoviroparticles attach to LDL-R and SR-B1, and then the virus binds to CD81 and subsequently claudin-1 and occludin, which mediate the late steps of viral entry. The virus is internalized by clathrin-dependent endocytosis. RNA is released from the mature Hepatitis C virion and translated at the rough endoplasmic reticulum into a single Genome polyprotein. The genome polyprotein is cleaved by host and viral proteases into 10 viral proteins. The nucleocapsid protein core and the two envelope proteins E1 and E2 form the N terminus of the polyprotein and are the structural components of HCV virions. The precursor also gives rise to the viroporin p7 and six non-structural (NS) proteins Elbasvir is an inhibitor of the Hepatitis C Virus (HCV) Nonstructural protein 5A, which is required for viral RNA replication and assembly of HCV virions. The exact mechanism of this protein is unknown. Viral RNA replication complexes localize to lipid raft-containing, detergent-resistant membranes created by the viral protein NS4B. For full viral replication and maturation, replication complexes need to be in close proximity to lipid droplets, which requires the protein nonstructural protein 5A. Without the lipid droplet due to inhibition of nonstructural protein 5A, full viral RNA replication is unable to occur. Envelope glycoproteins are acquired through budding into the endoplasmic reticulum lumen. The immature, non-infective virions are released via the cellular golgi apparatus.

## References
PMID 21497514, PMID 27403342, PMID 28497432, PMID 10358072, PMID 10601278, PMID 10644574

Pathway: Elbasvir Action Pathway (SMP0125944, PW127516)